Curated chemical-gene interactions, Comparative Toxicogenomics Database
Organism: Cricetinae

The compound results in increased expression of mRNA:
- DDIT3 (PMID 19013231)

Compound: 10-hydroxycamptothecin (MeSH C028098)
